JMJD8 (Homo sapiens): relations recorded in Comparative Toxicogenomics Database
Pathway Commons computed the links between genes from records about chemicals. Many just mean that two genes share a chemical or a treatment in the cited papers.

JMJD8 has its expression controlled by INS [PMID 28628672].
JMJD8 is affected by 3-isobutyl-1-methyl-7H-xanthine [PMID 28628672]; aristolochic acid A [PMID 33212167]; atrazine [PMID 22378314]; benzo[a]pyrene diol epoxide I [PMID 19150397]; bisphenol A [PMID 31601247]; bisphenol F [PMID 28628672]; dexamethasone [PMID 28628672]; ethanol [PMID 29432896]; indometacin [PMID 28628672]; isobutanol [PMID 29432896]; nickel sulfate [PMID 22714537]; potassium chromate [PMID 22714537]; temozolomide [PMID 31758290]; tunicamycin [PMID 29453283]; valproic acid [PMID 29154799].